Mitochondrial pathway: Selenoproteins
Species: Mus musculus
Database: MitoCarta3.0 (Rath et al. 2021, PMID:33174596)
Parent terms: is a Detoxification

Members (5):
- Gpx1 (glutathione peroxidase 1): (matrix)
- Gpx4 (glutathione peroxidase 4): (inner membrane)
- Selenoo (selenoprotein O): (matrix)
- Txnrd1 (thioredoxin reductase 1)
- Txnrd2 (thioredoxin reductase 2): (matrix)
